NUCLEOLIN (nucleolin)
Signalling relations curated in SPIKE. Organism: Homo sapiens.

- Upstream: MYC activates (+) NUCLEOLIN by transcription regulation. MYC putative target genes [Zeller 2006, PMID 17093053]
- Upstream: ATM regulates (effect not stated) NUCLEOLIN by phosphorylation. Shelly
- Upstream: ATR regulates (effect not stated) NUCLEOLIN by phosphorylation. Stokes et al (Comb Lab) [Stokes 2007, PMID 18077418]
- Downstream: NUCLEOLIN activates (+) RPA by physical interaction, acting on RPA1 [Kim 2005, PMID 15743838]
- Interacts with: CASP8 [PMID 17290218]; PA2G4 (Y2H) [PMID 17145710]; NR3C1 (IP) [PMID 16189514]; TP53 (IP) [PMID 16713569]; TOP1 (Y2H) [PMID 9512561, 17145710]; NFKB2 (IP) [PMID 14743216]; NFKBIB (Y2H) [PMID 17145710]; NPM1 (IP) [PMID 16189514]; CD3E [PMID 11115514]; GZMA (IP) [PMID 16189514]; GRB2 (Y2H) [PMID 17145710]; MAP3K14 (Y2H) [PMID 14743216, 17145710]; MDK (IP) [PMID 16713569]; STAU1 (Y2H) [PMID 17145710]; S100A11 (IP) [PMID 16189514]; PRKCZ (IP) [PMID 16189514]; ADAP1 (IP) [PMID 16189514]; RELA (Y2H) [PMID 14743216, 17145710]; NDRG1 (Y2H) [PMID 17145710]; PPM1D (IP) [PMID 12185196]; MAP3K1 (Y2H) [PMID 14743216, 17145710]; ACTB (Y2H) [PMID 17145710]; YWHAZ [PMID 15161933]; MYH9 (Y2H) [PMID 17145710]